CMP-pseudaminate biosynthesis (MetaCyc pathway; reactions matched in BKMS-react)

- UDP-N-acetylglucosamine 4,6-dehydratase (configuration-inverting) (EC 4.2.1.115): UDP-N-acetyl-alpha-D-glucosamine = UDP-2-acetamido-2,6-dideoxy-beta-L-arabino-hex-4-ulose + H2O
   note: natural substrates
   ids: MetaCyc RXN-9998; SABIO-RK 14430; BRENDA BR49016
- pseudaminic acid synthase (EC 2.5.1.97): phosphoenolpyruvate + 2,4-bis(acetylamino)-2,4,6-trideoxy-beta-L-altropyranose + H2O = 5,7-bis(acetylamino)-3,5,7,9-tetradeoxy-L-glycero-alpha-L-manno-2-nonulopyranosonic acid + phosphate
   note: natural substrates
   ids: MetaCyc RXN-10002; BRENDA BR49897
- UDP-4-amino-4,6-dideoxy-N-acetyl-beta-L-altrosamine transaminase (EC 2.6.1.92): UDP-4-amino-4,6-dideoxy-N-acetyl-beta-L-altrosamine + 2-oxoglutarate = UDP-2-acetamido-2,6-dideoxy-beta-L-arabino-hex-4-ulose + L-glutamate
   note: natural substrates
   ids: MetaCyc RXN-9999; BRENDA BR49902
- UDP-4-amino-4,6-dideoxy-N-acetyl-beta-L-altrosamine N-acetyltransferase (EC 2.3.1.202): acetyl-CoA + UDP-4-amino-4,6-dideoxy-N-acetyl-beta-L-altrosamine = CoA + UDP-2,4-diacetamido-2,4,6-trideoxy-beta-L-altropyranose
   note: natural substrates
   ids: MetaCyc RXN-10000; BRENDA BR50175
- pseudaminic acid cytidylyltransferase (EC 2.7.7.81): CTP + 5,7-diacetamido-3,5,7,9-tetradeoxy-L-glycero-alpha-L-manno-2-nonulopyranosonic acid = diphosphate + CMP-5,7-diacetamido-3,5,7,9-tetradeoxy-L-glycero-alpha-L-manno-2-nonulopyranosonic acid
   note: natural substrates
   ids: MetaCyc RXN-10003; BRENDA BR49905
- UDP-2,4-diacetamido-2,4,6-trideoxy-beta-L-altropyranose hydrolase (EC 3.6.1.57): UDP-2,4-diacetamido-2,4,6-trideoxy-beta-L-altropyranose + H2O = 2,4-diacetamido-2,4,6-trideoxy-beta-L-altropyranose + UDP
   note: natural substrates, multi-step reaction
   ids: MetaCyc RXN-10001; BRENDA BR49920
Gene names in square brackets are Swiss-Prot proteins with that EC number.